Relations of Homo sapiens MAP7D2 in Comparative Toxicogenomics Database, through Pathway Commons
Gene-to-gene relations here were derived automatically, often by joining two papers through a shared chemical. They need not mean that one gene acts on the other.

MAP7D2 has its expression controlled by NOG [PMID 27188386]; TGFB1 [PMID 30165855].
MAP7D2 is affected by (-)-demecolcine [PMID 23649840]; 17beta-estradiol [PMID 30165855]; 4,4'-sulfonyldiphenol [PMID 30616060]; Aflatoxin B2 alpha [PMID 30157460]; FR900359 [PMID 37730182]; Licochalcone B [PMID 33647349]; N(alpha)-methyl-L-tryptophan [PMID 31054353]; belinostat [PMID 26272509, 27188386]; benzo[a]pyrene [PMID 27901495, 30157460, 32234424]; caffeine [PMID 35688186]; calcitriol [PMID 21592394]; cisplatin [PMID 27392435]; cyclosporin A [PMID 25562108]; dorsomorphin [PMID 27188386]; formaldehyde [PMID 23649840, 27664576]; hydroquinone [PMID 31256213]; kojic acid [PMID 16595896]; panobinostat [PMID 27188386]; paracetamol [PMID 26690555]; sodium arsenite [PMID 29301061]; testosterone [PMID 21592394]; trichostatin A [PMID 24935251]; valproic acid [PMID 23179753, 24935251, 25979313, 26272509, 27188386].